Ship (SHIP1-containing testis specific HDACcomplex)
Signalling relations curated in SPIKE. Organism: Homo sapiens.
HDAC complexes, a testis specific complex containing
SHIP1, HDAC1, HSPA2 and KCTD19
Int. J. Dev. Biol. 53: 275-289 (2009)

Biol Chem. 2008 Dec 12;283(50):35283-94.

Complex with members: